Organism: Idiomarina loihiensis (strain ATCC BAA-735 / DSM 15497 / L2-TR)

Member: Phosphatidylglycerol--prolipoprotein diacylglyceryl transferase, gene lgt (IL0506), UniProt Q5R065, EC 2.5.1.145
  L-cysteinyl-[prolipoprotein] + a 1,2-diacyl-sn-glycero-3-phospho-(1'-sn-glycerol) = an S-1,2-diacyl-sn-glyceryl-L-cysteinyl-[prolipoprotein] + sn-glycerol 1-phosphate + H(+) [RHEA:56712]
  Location: Cell inner membrane; Multi-pass membrane protein
  Function: Catalyzes the transfer of the diacylglyceryl group from phosphatidylglycerol to the sulfhydryl group of the N-terminal cysteine of a prolipoprotein, the first step in the formation of mature lipoproteins.
  Evidence for the pathway: by sequence model

Pathway: lipoprotein biosynthesis (diacylglyceryl transfer) (protein modification) in Idiomarina loihiensis (strain ATCC BAA-735 / DSM 15497 / L2-TR).
